HMGA1 (high mobility group AT-hook 1)
Signalling relations curated in SPIKE. Organism: Homo sapiens.

- Upstream: MYC activates (+) HMGA1 by transcription regulation. MYC putative target genes [Zeller 2006, PMID 17093053]
- Upstream: ATM activates (+) HMGA1 by phosphorylation [Matsuoka 2007, PMID 17525332] [Palmieri 2011, PMID 21339738] [Pentimalli 2008, PMID 18783938]
- Upstream: PRMT6 regulates (effect not stated) HMGA1 by methylation [Sgarra 2006, PMID 16293633]
- Downstream: HMGA1 activates (+) ATM by transcription regulation [Palmieri 2011, PMID 21339738]
- Interacts with: SP1 (IP) [PMID 12665574]; NFYA (IP) [PMID 16189514]; CEBPB (IP) [PMID 12665574]; ATF2 [PMID 10357819]; EWSR1 (IP) [PMID 16189514, 16713569]; SUFU (IP) [PMID 16189514]; PRMT6 (Y2H) [PMID 17145710]